# FOXO1 (forkhead box O1)

Organism: Homo sapiens
Source: PhosphoSitePlus regulatory sites

Modified sites with a known effect (31):
- S22 phosphorylation: EPLPRPRsCTWPLPR | function: activity, induced; molecular association, regulation; intracellular localization; phosphorylation | process: transcription, altered; transcription, inhibited; signaling pathway regulation | protein binding: 14-3-3 beta (disrupted) | PMID 31308176; 34646017
- T24 phosphorylation: LPRPRSCtWPLPRPE | function: molecular association, regulation; intracellular localization; activity, inhibited; phosphorylation | process: carcinogenesis, induced; cell growth, induced; signaling pathway regulation; transcription, altered; transcription, inhibited | protein binding: 14-3-3 beta (induced); 14-3-3 zeta (induced); 14-3-3 gamma (induced) | other binding: DNA (disrupted) | PMID 11237865; 12228231; 14664696; 15934941; 16670091; 20061393; 20519497; 22081023; 23995784; 26539823; 31308176; 38135881
- S212 phosphorylation: SSAGWKNsIRHNLSL | domain Forkhead | function: molecular association, regulation | other binding: DNA (disrupted) | PMID 18786403
- S218 phosphorylation: NSIRHNLsLHSKFIR | domain Forkhead | function: molecular association, regulation | other binding: DNA (disrupted) | PMID 18786403
- K222 acetylation: HNLSLHSkFIRVQNE | domain Forkhead | function: intracellular localization; phosphorylation | PMID 20519497
- S234 phosphorylation: QNEGTGKsSWWMLNP | domain Forkhead | function: molecular association, regulation | other binding: DNA (disrupted) | PMID 18786403
- S235 phosphorylation: NEGTGKSsWWMLNPE | domain Forkhead | function: molecular association, regulation | other binding: DNA (disrupted) | PMID 18786403
- K245 acetylation: MLNPEGGkSGKSPRR | domain Forkhead | function: molecular association, regulation; intracellular localization; activity, inhibited; phosphorylation | process: carcinogenesis, inhibited; apoptosis, induced; transcription, inhibited | other binding: DNA (disrupted) | PMID 15220471; 16076959; 18786403; 20519497; 27132507
- K248 acetylation: PEGGKSGkSPRRRAA | domain Forkhead | function: molecular association, regulation; intracellular localization; activity, inhibited; phosphorylation | process: carcinogenesis, inhibited; apoptosis, induced; transcription, inhibited | other binding: DNA (disrupted) | PMID 15220471; 16076959; 18786403; 20519497; 27132507
- S249 phosphorylation: EGGKSGKsPRRRAAS | function: molecular association, regulation; intracellular localization; activity, inhibited | process: cell cycle regulation; cell growth, induced; apoptosis, induced; apoptosis, inhibited; transcription, induced; transcription, inhibited; transcription, altered | protein binding: 14-3-3 beta (induced) | PMID 17038621; 18356527; 18408765; 23469153; 23995784
- R251 methylation: GKSGKSPrRRAASMD | function: protein stabilization; intracellular localization; phosphorylation | process: apoptosis, induced; transcription, induced | note: inhibits S256 phosphorylation | PMID 18951090
- R253 methylation: SGKSPRRrAASMDNN | function: protein stabilization; intracellular localization; phosphorylation | process: apoptosis, induced; transcription, induced | note: inhibits S256 phosphorylation | PMID 18951090
- S256 phosphorylation: SPRRRAAsMDNNSKF | function: protein degradation; molecular association, regulation; intracellular localization; activity, inhibited; phosphorylation | process: carcinogenesis, inhibited; cell growth, induced; transcription, altered; transcription, inhibited | protein binding: 14-3-3 beta (induced); SKP2 (induced); PCAF (induced) | other binding: DNA (disrupted) | PMID 10358076; 11237865; 12228231; 14664696; 15668399; 15934941; 16076959; 16670091; 20041807; 20061393; 20357092; 20519497; 21980390; 22081023; 23995784; 35679032; 36756789
- K262 acetylation: ASMDNNSkFAKSRSR | function: molecular association, regulation; intracellular localization; phosphorylation | process: carcinogenesis, inhibited; apoptosis, induced; transcription, inhibited | other binding: DNA (disrupted) | PMID 18786403; 20519497; 27132507
- K265 acetylation: DNNSKFAkSRSRAAK | function: molecular association, regulation; intracellular localization; activity, inhibited; phosphorylation | process: carcinogenesis, inhibited; apoptosis, induced; transcription, inhibited | other binding: DNA (disrupted) | PMID 15220471; 16076959; 18786403; 20519497; 27132507
- K274 acetylation: RSRAAKKkASLQSGQ | function: intracellular localization; phosphorylation | PMID 20519497
- S276 phosphorylation: RAAKKKAsLQSGQEG | function: protein stabilization; intracellular localization | PMID 30201683
- S287 phosphorylation: GQEGAGDsPGSQFSK | function: intracellular localization | process: transcription, altered | note: multiple site mutant (8A) | PMID 20061393
- K294 acetylation: SPGSQFSkWPASPGS | function: intracellular localization; phosphorylation | PMID 20519497
- S298 phosphorylation: QFSKWPAsPGSHSND | function: intracellular localization | process: cell growth, induced; transcription, inhibited; transcription, altered | PMID 20061393; 23995784
- T317 O-GlcNAc: WSTFRPRtSSNASTI | function: activity, induced | process: transcription, induced | PMID 18420577
- S319 phosphorylation: TFRPRTSsNASTISG | function: activity, induced; molecular association, regulation; intracellular localization | process: cell differentiation, inhibited; apoptosis, altered; cell growth, induced; signaling pathway regulation; transcription, altered; transcription, inhibited | protein binding: IQGAP1 (induced) | PMID 12228231; 14664696; 15934941; 16670091; 18794113; 20061393; 21697492; 23995784; 28279977; 34948236; 35966593
- S322 phosphorylation: PRTSSNAsTISGRLS | function: intracellular localization | PMID 11980723; 14664696
- S325 phosphorylation: SSNASTIsGRLSPIM | function: intracellular localization | PMID 11980723; 14664696
- S329 phosphorylation: STISGRLsPIMTEQD | function: intracellular localization | process: transcription, altered; transcription, inhibited | PMID 11311120; 14664696; 20061393; 30971493
- S383 phosphorylation: DNLNLLSsPTSLTVS | function: intracellular localization | process: transcription, altered | note: multiple site mutant (8A) | PMID 20061393
- S394 phosphorylation: LTVSTQSsPGTMMQQ | function: intracellular localization | process: transcription, altered | note: multiple site mutant (8A) | PMID 20061393
- T402 phosphorylation: PGTMMQQtPCYSFAP | function: intracellular localization | process: transcription, altered | note: multiple site mutant (8A) | PMID 20061393
- S416 phosphorylation: PPNTSLNsPSPNYQK | function: intracellular localization | process: transcription, altered | note: multiple site mutant (8A) | PMID 20061393
- S418 phosphorylation: NTSLNSPsPNYQKYT | function: intracellular localization | process: transcription, altered | note: multiple site mutant (8A) | PMID 20061393
- T649 phosphorylation: PHSVKTTtHSWVSG_ | function: intracellular localization | process: transcription, induced | PMID 25065674

Protein type: DNA-binding; Nuclear receptor co-regulator; Oncoprotein; Transcription factor
UniProt: Q12778
